Organism: Desulfovibrio desulfuricans subsp. desulfuricans str. ATCC 27774
Source: RegPrecise 3
Regulator type: Transcription factor
Size: 2 genes in 1 operons
Method: comparative genomics reconstruction; positions are relative to the first gene's start codon

Regulated operons:
- Ddes_2374-DvMF_2005. Site: GTCTTATACCTGATGCAATAT at -136 (score 4.7). Genes: Ddes_2374: D-galactarate dehydratase/altronate hydrolase-like protein; DvMF_2005 (Ddes_2375): Altronate hydrolase (EC 4.2.1.7).

Regulon: DvMF_1994 regulon
Biological process: Carbohydrate metabolism
Regulator family: GntR/Others
Regulog: DvMF_1994 - Desulfovibrionales
